FLT3 signaling by CBL mutants

Organism: Homo sapiens
Source: Reactome R-HSA-9706377

Part of: FLT3 signaling in disease

Missense and splicing mutants have been identified in the E3 ubiquitin ligase CBL in a number of cancers including acute and chronic myeloid leukemias, among others. These cancers show elevated signaling through FLT3 as a result of impaired CBL-mediated downregulation of the receptor (Sargin et al, 2007; Reindl et al, 2009; Caligiuri et al, 2007; Abbas et al, 2008).
PMID: 18698078, 17446348, 17475912, 19276253

Steps:

Step 1. CBL mutants don't ubiquitinate FLT3
CBL missense and internal deletion mutants have been identified in acute and chronic myeloid leukemias, as well as in myelodysplastic syndromes and other cancers. These mutations abrogate the ubiquitin ligase activity of the enzyme thus impairing the downregulation of FLT3 and resulting in enhanced signaling and transformation (Sargin et al, 2007; Reindl et al, 2009; Caligiuri et al, 2007; Abbas et al, 2008).
Failed reaction: it does not take place, and no products form. Normal inputs: ubiquitin [cytosol] + Active FLT3 [plasma membrane]
Defective catalyst: Active FLT3:CBL mutants [plasma membrane], lacking its normal ubiquitin protein ligase activity (active unit: CBL mutants) (EC 2.3.2.-)
Where:
  ubiquitin = any of RPS27A(1-76), UBA52(1-76), UBB(1-76), UBB(77-152), UBB(153-228), UBC(1-76), UBC(77-152), UBC(153-228), UBC(229-304), UBC(305-380), UBC(381-456), UBC(457-532), UBC(533-608), UBC(609-684)
  Active FLT3 = complex of 2 Autophosphorylated FLT3, FLT3LG dimer
  Autophosphorylated FLT3: with O4'-phospho-L-tyrosine at 589, O4'-phospho-L-tyrosine at 591, O4'-phospho-L-tyrosine at 599, O4'-phospho-L-tyrosine at 768, O4'-phospho-L-tyrosine at 955, O4'-phospho-L-tyrosine at 969
  FLT3LG dimer = complex of 2 FLT3LG
  Active FLT3:CBL mutants = complex of Active FLT3, CBL mutants
  CBL mutants = any of CBL R420Q, CBL R420G, CBL E366_Q409del, CBL del366-477, CBL H398Y, CBL L380P, CBL P417A, CBL S376F, CBL L287R, CBL R499L, CBL Y371H, CBL R420*, CBL R420L, CBL R420P, CBL G375P, CBL G375S, CBL G375fs*16, CBL H398D, CBL H398N, CBL H398P, CBL H398Q, CBL H398R, CBL L380R, CBL P417H, CBL P417L, CBL P417R, CBL P417S, CBL R499*, CBL R499Q, CBL Y371C, CBL Y371D, CBL Y371S, CBL Y371N
  CBL E366_Q409del: with Deletion of residues 366 to 409
  CBL del366-477: with Deletion of residues 366 to 477
  CBL G375fs*16: with Replacement of residues 376 to 392 by APHSNYVKYVLKMIRM
PMID: 18698078, 17446348, 17475912, 19276253

Participating genes (7): CBL, FLT3, FLT3LG, RPS27A, UBA52, UBB, UBC